Pathway figure: Activation and Characterization of Lanthomicins A–C by Promoter Engineering in Streptomyces chattanoogensis L10
Paper: Activation and Characterization of Lanthomicins A–C by Promoter Engineering in Streptomyces chattanoogensis L10. Xiao-Fang Liu, et al. Front Microbiol. 2022;13:902990. PMC9127795, F6

Caption: The proposed biosynthetic pathway of lanthomicins.
